# Autosomal recessive peripheral neuropathy (PNRIID)
KEGG disease H02345
Category: Nervous system disease

Autosomal recessive peripheral neuropathy with or without impaired intellectual development (PNRIID) is characterized by sensorymotor polyneuropathy and distal muscle weakness. It could be associated with mild intellectual disability, strabismus, and ophthalmoparesis. It has been reported that PNRIID is caused by mutations in the MCM3AP, encoding the germinal center associated nuclear protein (GANP).

Genes
  MCM3AP (minichromosome maintenance complex component 3 associated protein)

Classification
  Human diseases in ICD-11 classification > 08 Diseases of the nervous system > Disorders of nerve root, plexus or peripheral nerves > Hereditary neuropathy > 8C20  Hereditary motor and sensory neuropathy

Cross-references
  ICD-11: 8C20.Y
  MeSH: C548028
  OMIM: 618124

References
  Ylikallio E et al. MCM3AP in recessive Charcot-Marie-Tooth neuropathy and mild intellectual disability. Brain 140:2093-2103 (2017) doi:10.1093/brain/awx138
  Karakaya M et al. Biallelic MCM3AP mutations cause Charcot-Marie-Tooth neuropathy with variable clinical presentation. Brain 140:e65 (2017) doi:10.1093/brain/awx222
